HSD3B1 (hydroxy-delta-5-steroid dehydrogenase, 3 beta- and steroid delta-isomerase 1)
Signalling relations curated in SPIKE. Organism: Homo sapiens.

Upstream: CREB1 activates (+) HSD3B1 by transcription regulation [Fang 2011, PMID 21826657]
Upstream: CRTC2 activates (+) HSD3B1 by transcription regulation [Fang 2011, PMID 21826657]
Upstream: CREB-CBP activates (+) HSD3B1 by transcription regulation [Fang 2011, PMID 21826657]
Interacts with: MED28 [PMID 15467741]; NHERF1 (Y2H) [PMID 9430655]